HAX1: innate immunity interactions
Curated in InnateDB. Organism: Homo sapiens.

- EGR1 interacts with HAX1 (physical association; HAX1 dna). chromatin immunoprecipitation array, monocyte, peripheral blood, PMID 19374776
- IL1A interacts with HAX1 (physical association). two hybrid, PMID 11554782; anti tag coimmunoprecipitation, PMID 11554782; far western blotting, PMID 11554782; affinity chromatography technology, PMID 11554782